Enzyme: dTDP-dihydrostreptose---streptidine-6-phosphate dihydrostreptosyltransferase
EC 2.4.2.27
Class: Transferases > Glycosyltransferases > Pentosyltransferases
Systematic name: dTDP-L-dihydrostreptose:streptidine-6-phosphate dihydrostreptosyltransferase
Also called: thymidine diphosphodihydrostreptose-streptidine 6-phosphate dihydrostreptosyltransferase

## Reaction
- dTDP-L-dihydrostreptose + streptidine 6-phosphate = dTDP + O-(1->4)-alpha-L-dihydrostreptosyl-streptidine 6-phosphate

## Reactions in KEGG
- dTDP-L-dihydrostreptose + Streptidine 6-phosphate <=> dTDP + O-(1->4)-alpha-L-Dihydrostreptosyl-streptidine 6-phosphate (R04222)

## Substrates
- dTDP-L-dihydrostreptose; streptidine 6-phosphate

## Products
- dTDP; O-(1->4)-alpha-L-dihydrostreptosyl-streptidine 6-phosphate

## Pathways
- Streptomycin biosynthesis (map00521)
- Metabolic pathways (map01100)
- Biosynthesis of secondary metabolites (map01110)

## Orthologs
- dTDP-dihydrostreptose-streptidine-6-phosphate dihydrostreptosyltransferase (K04341)

## History
- EC 2.4.2.27 created 1982

## References
- Kniep B and Grisebach H. Biosynthesis of streptomycin. Purification and properties of a dTDP-L-dihydrostreptose: streptidine-6-phosphate dihydrostreptosyltransferase from Streptomyces griseus. Eur J Biochem 105:139-44 (1980) PMID:6768553
